glycine betaine transporter
KEGG ortholog K05020
Symbol: opuD, betL

## Functional classification
* KEGG Orthology (KO) > Brite Hierarchies > Protein families: signaling and cellular processes > Transporters
* Transporters > Other transporters > Electrochemical potential-driven transporters

## Genes in model organisms
* Bacillus subtilis subsp. subtilis 168: opuD

## Cross-references
* COG: COG1292
* TC: 2.A.15.1.1 2.A.15.1.11

## References
* Kappes RM et al. Three transport systems for the osmoprotectant glycine betaine operate in Bacillus subtilis: characterization of OpuD. J Bacteriol 178:5071-9 (1996) PMID:8752321
